# hsa-miR-3119

Organism: Homo sapiens
Source: miRTarBase
Content: experimentally tested microRNA to target interactions; genes are those of the organism named

Weak evidence from HITS-CLIP, PMID 19536157 (2):
- AMOTL2 (angiomotin like 2)
- ZNF598 (zinc finger protein 598, E3 ubiquitin ligase)

Weak evidence from HITS-CLIP, PMID 23313552 (3):
DST, VMA12, GATAD2B

Weak evidence from HITS-CLIP, PMID 23824327 (26):
ACTN2, ADAT1, BCL11B, BCORL1, CCDC85C, CLASP1, DDR2, FPR1, HOXD12, IGFBP5, IPO11, KANK4, MAP2K2, MARCHF3, METTL16, NANOS1, NOVA2, NPTX1, SAMD1, SCYL3, SLC16A5, SOX30, THSD7A, WDR75, ZMAT1,
ZNF419

Weak evidence from HITS-CLIP, PMID 27418678 (10):
- ACTC1 (actin alpha cardiac muscle 1)
- ARHGAP32 (Rho GTPase activating protein 32)
- ASB16 (ankyrin repeat and SOCS box containing 16)
- CEP126 (centrosomal protein 126)
- DFFA (DNA fragmentation factor subunit alpha)
- DSN1 (DSN1 component of MIS12 kinetochore complex)
- EMP2 (epithelial membrane protein 2)
- LDHA (lactate dehydrogenase A)
- MAP3K3 (mitogen-activated protein kinase kinase kinase 3)
- RBM26 (RNA binding motif protein 26)

Weak evidence from HITS-CLIP, PMID 28735896 (1):
WDR13

Weak evidence from PAR-CLIP, PMID 20371350 (7):
- EMC8 (ER membrane protein complex subunit 8)
- HMGB2 (high mobility group box 2)
- RRP7A (ribosomal RNA processing 7 homolog A)
- SDCBP (syndecan binding protein)
- ZBTB21 (zinc finger and BTB domain containing 21)
- ZNF107 (zinc finger protein 107)
- ZNF468 (zinc finger protein 468)

Weak evidence from PAR-CLIP, PMID 21572407 (5):
- ARHGEF26 (Rho guanine nucleotide exchange factor 26)
- ATXN1 (ataxin 1)
- BTG3 (BTG anti-proliferation factor 3)
- KIAA1143 (KIAA1143)
- RACGAP1 (Rac GTPase activating protein 1)

Weak evidence from PAR-CLIP, PMID 22012620 (1):
ADIPOR2

Weak evidence from PAR-CLIP, PMID 22100165 (4):
- ECHDC3 (enoyl-CoA hydratase domain containing 3)
- FIBIN (fin bud initiation factor homolog)
- PRELP (proline and arginine rich end leucine rich repeat protein)
- THUMPD3 (THUMP domain 3 tRNA guanosine methyltransferase)

Weak evidence from PAR-CLIP, PMID 22291592 (3):
- PPP1R1C (protein phosphatase 1 regulatory inhibitor subunit 1C)
- RPS15A (ribosomal protein S15a)
- SNX5 (sorting nexin 5)

Weak evidence from PAR-CLIP, PMID 23446348 (5):
LRP8, ZNF394, ZSCAN25, BIRC5, KCNK6

Weak evidence from PAR-CLIP, PMID 23592263 (9):
ANKRD42, BTBD3, BTG2, DAZAP2, HAPSTR1, IL38, TXNIP, USP37, ZFX

Weak evidence from PAR-CLIP, PMID 24398324 (1):
XBP1P1

Weak evidence from PAR-CLIP, PMID 26701625 (5):
SKI, GEM, HOXB6, EHD2, ZMIZ2

Weak evidence from PAR-CLIP, PMID 27292025 (3):
CXCL14, HMGN2, PDE3B
